delta-Tocopherol (cpd09850) in ModelSEED biochemistry

formula C27H46O2, charge 0, mass 402.0; SMILES Cc1cc(O)cc2c1O[C@](C)(CCC[C@H](C)CCC[C@H](C)CCCC(C)C)CC2; InChIKey GZIFEOYASATJEH-VHFRWLAGSA-N

Synonyms: (+)-delta-tocopherol; (2R)-2,8-dimethyl-2-[(4R,8R)-4,8,12-trimethyltridecyl]-3,4-dihydro-2H-1-benzopyran-6-ol; (2R)-2,8-dimethyl-2-[(4R,8R)-4,8,12-trimethyltridecyl]-3,4-dihydro-2H-chromen-6-ol; (2R)-2,8-dimethyl-2-[(4R,8R)-4,8,12-trimethyltridecyl]-6-chromanol; (2R)-2,8-dimethyl-2-[(4R,8R)-4,8,12-trimethyltridecyl]chroman-6-ol; (2R)-3,4-dihydro-2,8-dimethyl-2-[(4R,8R)-4,8,12-trimethyltridecyl]-2H-1-benzopyran-6-ol; (2R,4'R,8'R)-delta-tocopherol; (R,R,R)-delta-tocopherol

KEGG C14151; MetaCyc DELTA-TOCOPHEROL; ChEBI 47772; BiGG dtocophe

Formed in:
- 2-Methyl-6-phytylquinol => delta-Tocopherol (rxn07334)
- 2-methyl-6-phytyl-1,4-benzoquinone <=> delta-Tocopherol (rxn32158)
- Pyruvate + 2 H+ + 2-Methyl-6-phytylquinol => L-Lactate + delta-Tocopherol (rxn38895)
Consumed in:
- S-Adenosyl-L-methionine + delta-Tocopherol => S-Adenosyl-homocysteine + H+ + beta-Tocopherol (rxn07335, EC 2.1.1.95)
- NADPH + delta-Tocopherol => NADP + 7 H+ + 2-methyl-6-geranylgeranyl-1,4-benzoquinol (rxn36794, EC 1.6.5.2)
- NADH + delta-Tocopherol => NAD + 7 H+ + 2-methyl-6-geranylgeranyl-1,4-benzoquinol (rxn36795, EC 1.6.5.2)
- NADPH + delta-Tocopherol <=> NADP + H+ + 2-Methyl-6-phytylquinol (rxn36844, EC 1.6.5.2)
- NADH + delta-Tocopherol <=> NAD + H+ + 2-Methyl-6-phytylquinol (rxn36845, EC 1.6.5.2)
- S-Dihydroorotate + delta-Tocopherol <=> 2 H+ + Orotate + 2-Methyl-6-phytylquinol (rxn38872, EC 1.3.5.2)